Relations of Homo sapiens 6-(N-acetyl-alpha-D-glucosaminyl)-1-phosphatidyl-1D-myo-inositol in HumanCyc, through Pathway Commons
The pairs below are inferred automatically from reactions and complexes. Any citations are for those, not for the pair itself.

6-(N-acetyl-alpha-D-glucosaminyl)-1-phosphatidyl-1D-myo-inositol is produced from UDP-N-acetyl-alpha-D-glucosamine(2-); a 1-phosphatidyl-1D-myo-inositol.
6-(N-acetyl-alpha-D-glucosaminyl)-1-phosphatidyl-1D-myo-inositol is used to produce 6-(alpha-D-glucosaminyl)-1-phosphatidyl-1D-myo-inositol zwitterion; acetate.